Ligand: upd3
Organism: Drosophila melanogaster

Receptors in cell-cell communication lists:
dome (Cytokine receptor): listed by FlyPhoneDB, FlyPhoneDB2; JAK/STAT signaling pathway; high rank; annotation